phenylglycidyl ether
Homo sapiens, Comparative Toxicogenomics Database, MeSH C016050

Phenylglycidyl ether analog results in increased activity of protein:
- NFE2L2 (PMID 21751775)

Interactions in context:
- phenylglycidyl ether analog promotes the reaction [NFE2L2 protein results in increased expression of AKR1C2 mRNA] (PMID 21751775)

Effects on cell and tissue processes:
- phenylglycidyl ether results in increased positive regulation of cell death, in THP-1 Cells (PMID 29540657)
